Pathway figure: Oxysterols provide innate immunity to bacterial infection by mobilizing cell surface accessible cholesterol
Paper: Oxysterols provide innate immunity to bacterial infection by mobilizing cell surface accessible cholesterol. Michael E. Abrams, et al. Nat Microbiol. ;5(7):929-942. PMC7442315, F9
Automatic matches of the figure's words to Homo sapiens gene names (unchecked): SOAT1, SCAP, SREBF2

Caption: Model of 25HC-mediated regulation of accessible cholesterol. (1) 25HC secreted from IFN-γ activated macrophage enters the target cell and stimulates the enzymatic activity of ACAT (Step 1). ACAT activation results in production of cholesteryl esters that are incorporated into lipid droplets (Step 2). Cholesterol esterification lowers the free cholesterol levels in the ER, triggering internalization of accessible cholesterol from the plasma membrane (Step 3). Long-term suppression of accessible cholesterol is achieved through 25HC-mediated inhibition of the SREBP2 pathway which leads to lower cholesterol synthesis and uptake (Step 4).
